Complex: Cyth2-Src complex
Species: Mus musculus
Database: CORUM
Description: Cyth2-Src complex interaction is involved in the migration of mouse preadipocyte 3T3-L1 cells.
Synonyms: Cytohesin-2-Paxillin complex
Functions: wound healing, spreading of cells
Cell line: 3T3-L1 cells
Purification: coimmunoprecipitation; fluorescence microscopy
Reference: PMID 20525696

Subunits (2):
- Cyth2 (cytohesin 2): Cytohesin-2
- Src (src proto-oncogene, non-receptor tyrosine kinase): Neuronal proto-oncogene tyrosine-protein kinase Src
